Increase, Mitochondrial swelling leads to Increase, Cell injury/death
Key event relationship 2797, AOP-Wiki
Upstream event: Increase, Mitochondrial swelling
Downstream event: Increase, Cell injury/death

Part of:
- Uncoupling of oxidative phosphorylation leading to growth inhibition via mitochondrial swelling (AOP 268)